bruceantinol
Homo sapiens, Comparative Toxicogenomics Database, MeSH C000631004

Bruceantinol results in decreased expression of protein:
- CDK2, CDK4, CDK6 (PMID 38608999)

Bruceantinol results in increased phosphorylation of protein:
- MAPK1, MAPK3 (PMID 38608999)

Interactions in context:
- benzyloxycarbonylleucyl-leucyl-leucine aldehyde inhibits the reaction [bruceantinol results in decreased expression of CDK2 protein] (PMID 38608999)
- U 0126 inhibits the reaction [bruceantinol results in decreased expression of CDK2 protein] (PMID 38608999)
- benzyloxycarbonylleucyl-leucyl-leucine aldehyde inhibits the reaction [bruceantinol results in decreased expression of CDK4 protein] (PMID 38608999)
- U 0126 inhibits the reaction [bruceantinol results in decreased expression of CDK4 protein] (PMID 38608999)
- benzyloxycarbonylleucyl-leucyl-leucine aldehyde inhibits the reaction [bruceantinol results in decreased expression of CDK6 protein] (PMID 38608999)
- U 0126 inhibits the reaction [bruceantinol results in decreased expression of CDK6 protein] (PMID 38608999)

Effects on cell and tissue processes:
- bruceantinol affects cell cycle, in MCF-7 Cells (PMID 38608999)
- bruceantinol affects cell cycle, in MDA-MB-231 Cells (PMID 38608999)
- bruceantinol results in increased negative regulation of cell population proliferation, in MCF-7 Cells (PMID 38608999)
- bruceantinol results in increased negative regulation of cell population proliferation, in MDA-MB-231 Cells (PMID 38608999)
- bruceantinol results in increased positive regulation of apoptotic process, in MDA-MB-231 Cells (PMID 38608999)
